Pathway figure: Thymoquinone, a Novel Multi-Strike Inhibitor of Pro-Tumorigenic Breast Cancer (BC) Markers: CALR, NLRP3 Pathway and sPD-L1 in PBMCs of HR+ and TNBC Patients
Paper: Thymoquinone, a Novel Multi-Strike Inhibitor of Pro-Tumorigenic Breast Cancer (BC) Markers: CALR, NLRP3 Pathway and sPD-L1 in PBMCs of HR+ and TNBC Patients. Sawsan Elgohary, et al. Int J Mol Sci. 2023 Sep;24(18):14254. PMC10531892, F9
Text mining of the figure suggests these Homo sapiens genes: CALR, PYCARD, NLRP3, GAPDH

Caption: Simplified diagram of methodology. Blood samples were collected from 45 patients with breast cancer (BC): 30 were luminal A and 15 were triple-negative breast cancer patients (TNBC). Peripheral blood mononuclear cells (PBMCs) were isolated from blood and stored at −80 °C for future use. Monocytes were extracted from PBMCs using a MojoSort monocyte isolation kit and then differentiated into tumor-associated macrophages (TAMs). Thymoquinone (TQ) stock solution was prepared in dimethyl sulfoxide (DMSO) and was diluted with fresh culture media just before use. According to the literature, 20, 50, and 100 µM concentrations were prepared. PBMCs and TAMs were cultured with the aforementioned TQ concentrations for 24, 48, and 72 h. RNA isolation was conducted with RNeasy Mini Kit (QIAGEN) and then converted into cDNA in the thermocycler. Finally, RT-PCR was used to quantify calreticulin, NLRP3, PYCARD, caspase-1, and IL-1β. Relative Quantitation (RQ) values were calculated and plotted on the Y-axis against TQ concentrations. The cell culture supernatants were used to measure the secreted protein levels of IL-1β and sPD-L1 via ELISA. The expression and protein levels were compared to the DMSO control. All experiments were performed in triplicate and data were expressed as the mean ± standard deviation. Statistical analysis was performed using the GraphPad Prism software version 9.1.1. The data were analyzed using one-way ANOVA, Dunnett’s multiple comparisons, and unpaired t-test.
